Regulated entity: alpha-D-mannose 1-phosphate(2-)
Type: small molecule
Organism: Homo sapiens
Identifier: CHEBI:58409

Curated causal relations that act on it:
1. Mannose-1-phosphate guanyltransferase complex (complex: GMPPB, GMPPA) down-regulates the quantity of alpha-D-mannose 1-phosphate(2-) (small molecule) by chemical modification.
  Evidence (PMID 33986552; Homo sapiens): Here, we report the cryo-EM structures of human GMPPA-GMPPB complex, the protein machinery responsible for GDP-Man synthesis, in complex with GDP-Man or GTP. Unexpectedly, we find that the catalytically inactive subunit GMPPA displays a much higher affinity to GDP-Man than the active subunit GMPPB and, subsequently, inhibits the catalytic activity of GMPPB through a unique C-terminal loop of GMPPA.